# PAK Complex

Organism: Homo sapiens

## Subunits
Serine/threonine-protein kinase PAK 6 (PAK6, UniProt Q9NQU5), EC 2.7.11.1. The activated kinase acts on a variety of targets
Serine/threonine-protein kinase PAK 1 (PAK1, UniProt Q13153), EC 2.7.11.1. The activated kinase acts on a variety of targets. Likely to be the GTPase effector that links the Rho-related GTPases to the JNK MAP kinase pathway. Activated by CDC42 and RAC1. Involved in dissolution of stress fibers and reorganization of focal complexes. Involved in regulation of microtubule biogenesis through phosphorylation of TBCB. Activity is inhibited in cells undergoing apoptosis, potentially due to binding of CDC2L1 and CDC2L2
Serine/threonine-protein kinase PAK 2 (PAK2, UniProt Q13177), EC 2.7.11.1. The activated kinase acts on a variety of targets. Phosphorylates ribosomal protein S6, histone H4 and myelin basic protein. Full length PAK 2 stimulates cell survival and cell growth. The process is, at least in part, mediated by phosphorylation and inhibition of pro-apoptotic BAD. Caspase- activated PAK-2p34 is involved in cell death response, probably involving the JNK signaling pathway. Cleaved PAK-2p34 seems to have a higher activity than the CDC42-activated form
Serine/threonine-protein kinase PAK 3 (PAK3, UniProt O75914), EC 2.7.11.1. Key regulator of synapse formation and plasticity in the hippocampus
Serine/threonine-protein kinase PAK 4 (PAK4, UniProt O96013), EC 2.7.11.1. Activates the JNK pathway. Plays a role in the reorganization of the actin cytoskeleton and in the formation of filopodia. Phosphorylates and inactivates the protein phosphatase SSH1, leading to increased inhibitory phosphorylation of the actin binding/depolymerizing factor cofilin. Decreased cofilin activity may lead to stabilization of actin filaments. Phosphorylates ARHGEF2
Serine/threonine-protein kinase PAK 7 (PAK7, UniProt Q9P286), EC 2.7.11.1. The activated kinase acts on a variety of targets

## Regulation
Rho guanine nucleotide exchange factor 6 activates (+) PAK Complex
Segment polarity protein dishevelled homolog DVL-1 (DVL1) activates (+) PAK Complex
PAK Complex activates (+) ERK1, ERK2
PAK Complex activates (+) Src substrate cortactin